SOCS proteins and their roles in the development of glioblastoma
SOCS proteins and their roles in the development of glioblastoma. Lirui Dai, et al. Oncol Lett. 2022 Jan;23(1):5. PMC8607235, F4

Role of E3 ubiquitin ligases and SOCS3 in RTK signaling pathway in glioblastoma multiforme. RTK is a transmembrane receptor containing extracellular, transmembrane and intracellular parts. Extracellular domains interact with the extracellular environment, allowing expressed cells to respond and adapt to extracellular signals. Upon binding to their homologous ligands, RTKs undergo autophosphorylation, leading to downstream signaling. The role of RTK signaling in the PI3K/Akt pathway is shown in the figure, as well as its association with SOCS3. SOCS, suppressor of cytokine signaling; RTK, receptor tyrosine kinase; GSK, glycogen synthase kinase; PDK, pyruvate dehydrogenase kinase; PHLPP1, pleckstrin homology domain leucine-rich repeat protein phosphatase; CK1, casein kinase 1.

Possible Homo sapiens genes, matched automatically to the figure's text: STAT1, PHLPP1, TRIM24, EGF, PDK1, GSK3B, STAT3, SOCS3
